SLC25A5P7 (Homo sapiens): relations recorded in Comparative Toxicogenomics Database
Pathway Commons computed the links between genes from records about chemicals. Many just mean that two genes share a chemical or a treatment in the cited papers.

SLC25A5P7 has its expression controlled by INS [PMID 28628672].
SLC25A5P7 is affected by 3-isobutyl-1-methyl-7H-xanthine [PMID 28628672]; bisphenol F [PMID 28628672]; dexamethasone [PMID 28628672]; indometacin [PMID 28628672].